3-hydroxy-L-kynurenine + S-adenosyl-L-methionine = 3-hydroxy-4-methyl-L-kynurenine + S-adenosyl-L-homocysteine + H(+)
Rhea reaction RHEA:57340

Left side:
- 3-hydroxy-L-kynurenine [3-hydroxy-L-kynurenine zwitterion]: CHEBI:58125; formula C10H12N2O4, charge 0; SMILES Nc1c(O)cccc1C(=O)C[C@H]([NH3+])C(=O)[O-]
- S-adenosyl-L-methionine [S-adenosyl-L-methionine zwitterion]: CHEBI:59789; formula C15H23N6O5S, charge 1; SMILES C[S+](CC[C@H]([NH3+])C(=O)[O-])C[C@H]1O[C@@H](n2cnc3c(N)ncnc32)[C@H](O)[C@@H]1O
Right side:
- 3-hydroxy-4-methyl-L-kynurenine [3-hydroxy-4-methyl-L-kynurenine zwitterion]: CHEBI:141609; formula C11H14N2O4, charge 0; SMILES Cc1ccc(C(=O)C[C@H]([NH3+])C(=O)[O-])c(N)c1O
- S-adenosyl-L-homocysteine [S-adenosyl-L-homocysteine zwitterion]: CHEBI:57856; formula C14H20N6O5S, charge 0; SMILES Nc1ncnc2c1ncn2[C@@H]1O[C@H](CSCC[C@H]([NH3+])C(=O)[O-])[C@@H](O)[C@H]1O
- H(+) [hydron]: CHEBI:15378; formula H, charge 1; SMILES [H+]
Reaction SMILES (left to right): NC1=C(O)C=CC=C1C(=O)C[C@H]([NH3+])C(=O)[O-].C[S+](CC[C@H]([NH3+])C(=O)[O-])C[C@H]1O[C@@H](N2C=NC3=C2N=CN=C3N)[C@H](O)[C@@H]1O>>CC1=CC=C(C(=O)C[C@H]([NH3+])C(=O)[O-])C(N)=C1O.NC1=NC=NC2=C1N=CN2[C@@H]1O[C@H](CSCC[C@H]([NH3+])C(=O)[O-])[C@@H](O)[C@H]1O.[H+]
Status: approved, chemically balanced.
Cross-references: MetaCyc RXN-17499

Literature: PMID:21612226
